Organism: multiple species (generic pathway)

Steps (the source gives no order; links and order are inferred where one step's product is used by another):

Step 1. State transition
Reaction: Pre-Vitamin D3 -> Vitamin D3
Activated by: UV light
Next: step 2

Step 2. Transport
Reaction: Vitamin D3 -> Vitamin D3
Next: step 3

Step 3. State transition
Reaction: Vitamin D3 + O2 + NADPH -> NADP+ + H2O + 25-hydroxy-vitamin D
Catalysed by: P450 reductase | 25-Hydroxylase
Where:
  P450 reductase: family of Anopheles gambiae AGAP000500; Bos taurus POR; Caenorhabditis elegans emb-8; Drosophila melanogaster Cpr; Macaca mulatta POR; Mus musculus Por; Pan troglodytes POR; Rattus norvegicus Por; Saccharomyces cerevisiae S288C NCP1; Schizosaccharomyces pombe 972h- ccr1
  25-Hydroxylase: family of Homo sapiens CYP27B1; Bos taurus CYP27B1; Macaca mulatta CYP27B1; Mus musculus Cyp27b1; Pan troglodytes CYP27B1
Next: step 4, step 7

Step 4. Transport
Reaction: 25-hydroxy-vitamin D -> 25-hydroxy-vitamin D3
Next: step 5

Step 5. Transport
Reaction: 25-hydroxy-vitamin D3 -> 25-hydroxy-vitamin D [cytosol]
Next: step 6

Step 6. Transport
Reaction: 25-hydroxy-vitamin D [cytosol] -> 25-hydroxyvitamin D [mitochondrion]
Next: step 14

Step 7. Transport
Reaction: 25-hydroxy-vitamin D -> 25-hydroxy-vitamin D
Next: step 8

Step 8. State transition
Reaction: 25-hydroxy-vitamin D -> 1,25-dihydroxyvitamin D
Catalysed by: 1alpha-Hydroxylase
Where:
  1alpha-Hydroxylase: family of Homo sapiens CYP27B1, CYP27C1, CYP27A1; Bos taurus CYP27B1; Macaca mulatta CYP27A1, CYP27B1; Mus musculus Cyp27b1, Cyp27a1; Pan troglodytes CYP27A1, LOC470525, CYP27B1; Rattus norvegicus Cyp27a1
Next: step 11, step 9

Step 9. Transport
Reaction: 1,25-dihydroxyvitamin D -> 1,25-dihydroxyvitamin D
Next: step 10

Step 10. Transport
Reaction: 1,25-dihydroxyvitamin D -> 1,25-dihydroxyvitamin D3 [cytosol]
Next: step 16

Step 11. Heterodimer association
Reaction: 1,25-dihydroxyvitamin D + DBP -> Complex (DBP/1,25-dihydroxyvitamin D)
Where:
  DBP: family of Homo sapiens GC; Gallus gallus GC; Macaca mulatta GC; Mus musculus Gc; Pan troglodytes GC; Rattus norvegicus Gc
  Complex (DBP/1,25-dihydroxyvitamin D) = complex of 1,25-dihydroxyvitamin D, DBP

Step 12. State transition
Reaction: NADPH + FDX -> NADP+ + FDX {active}
Location: mitochondrion
Catalysed by: FdxR
Next: step 13

Step 13. State transition
Reaction: 1alpha-Hydroxylase -> 1alpha-Hydroxylase {active}
Location: mitochondrion
Catalysed by: FDX {active}
Next: step 14

Step 14. State transition
Reaction: 25-hydroxyvitamin D + O2 -> 1,25-dihydroxyvitamin D + H2O
Location: mitochondrion
Catalysed by: 1alpha-Hydroxylase {active}
Next: step 15, step 21

Step 15. Transport
Reaction: 1,25-dihydroxyvitamin D [mitochondrion] -> 1,25-dihydroxyvitamin D3 [cytosol]
Next: step 16

Step 16. Heterodimer association
Reaction: VDR + 1,25-dihydroxyvitamin D3 -> Complex (1,25-dihydroxyvitamin D/Vitamin D Receptor) {active}
Location: cytosol
Where:
  Complex (1,25-dihydroxyvitamin D/Vitamin D Receptor) {active} = complex of VDR, 1,25-dihydroxyvitamin D
  VDR: family of Homo sapiens VDR; Bos taurus VDR; Canis lupus familiaris VDR; Macaca mulatta VDR; Mus musculus Vdr; Rattus norvegicus Vdr
Next: step 17

Step 17. Transport
Reaction: Complex (1,25-dihydroxyvitamin D/Vitamin D Receptor) {active} [cytosol] -> Complex (1,25-dihydroxyvitamin D/Vitamin D Receptor) {active} [nucleus]
Next: step 18

Step 18. Heterodimer association
Reaction: RXR + Complex (1,25-dihydroxyvitamin D/Vitamin D Receptor) {active} -> Complex (RXR/VDR/ 1,25-dihydroxyvitamin D) {active}
Location: nucleus
Where:
  Complex (RXR/VDR/ 1,25-dihydroxyvitamin D) {active} = complex of VDR, 1,25-dihydroxyvitamin D, RXR
  RXR: family of Homo sapiens F13B, RXRA, RARA; Bos taurus RARA; Canis lupus familiaris RARA; Danio rerio raraa, rarab; Monodelphis domestica A0A5F8GD96; Mus musculus Rxra, Rara; Rattus norvegicus Rara, Rxra
Next: step 22, step 19

Step 19. Transcription
Product: 24-Hydroxylase (RNA)
Template: 24-Hydroxylase (DNA)
Location: nucleus
Activated by: Complex (RXR/VDR/ 1,25-dihydroxyvitamin D) {active}
Where:
  24-Hydroxylase (DNA): genes of PANTHER subfamilies PTHR24291:SF5
Next: step 20

Step 20. Translation
Product: 24-Hydroxylase [mitochondrion]
Template: 24-Hydroxylase (RNA) [nucleus]
Next: step 21

Step 21. State transition
Reaction: 1,25-dihydroxyvitamin D + O2 -> 1,24,25-hydroxyvitamin D3 + H2O
Location: mitochondrion
Catalysed by: 24-Hydroxylase

Step 22. Transcription
Product: VDRE (RNA)
Template: VDRE (DNA)
Location: nucleus
Activated by: Complex (RXR/VDR/ 1,25-dihydroxyvitamin D) {active}
Next: Growth Inhibition, Differentiation

Genes (8): CYP27A1, CYP27B1, CYP27C1, F13B, GC, RARA, RXRA, VDR

These steps make up the pathway: Vitamin D metabolism and pathway
PANTHER Pathway P04396

Outcomes:
- Differentiation: regulated by: VDRE (RNA)
- Growth Inhibition: regulated by: VDRE (RNA)

Diagram of metabolism and activity of Vitamin D
Reference: Chapters 2,3,4,5,6,8,13,14